Compound: S-(2-Chloroethyl)glutathione
KEGG compound C20304

Properties:
- Formula: C12H20ClN3O6S
- Exact mass: 369.0761
- Mol weight: 369.82

Pathways:
- Chemical carcinogenesis - DNA adducts (map05204)

Networks:
- DNA adduct formation (cancer) (nt06250)

Cross-references:
- CAS: 75607-61-3
- PubChem: 163312042
- ChEBI: 182765
